Systems pathway engineering of Corynebacterium crenatum for improved L-arginine production
Systems pathway engineering of Corynebacterium crenatum for improved L-arginine production. Zaiwei Man, et al. Sci Rep. 2016;6:28629. PMC4919616, F1

Gray boxes represent the targeted modifications of the genes and all modifications were implemented into the genome. Green arrows indicate amplification, red arrows indicate attenuation or deletion, and the symbol “×” indicates gene deletion. Genes and enzymes: argB, N-acetylglutamate kinase; pfk, phosphofructokinase; pgi, phosphoglucoisomerase; ptsG, glucose-specific EIIABCGlc component; iolT1, inositol permease; ppgk, glucose kinase; pyc, pyruvate carboxylase; gltA, citrate synthase; icd, isocitrate dehydrogenase; gdh, glutamate dehydrogenase; odhA, α-ketoglutarate dehydrogenase; lysC, aspartokinase; proB, glutamate kinase.

Possible Homo sapiens genes, matched automatically to the figure's text: ESCO2, NPPA, WDTC1, ELL, HPR, NR5A1, MFAP1, PEA15, H6PD
